A compound

[Properties]
  Formula: C18H22O4
  Exact mass: 302.1518
  Mol weight: 302.3649

Name of this compound: 3,3'-Dihydroxyhexestrol
KEGG compound C14243
Also called: 4,4'-(1,2-Diethylethylene)dipyrocatechol

[Cross-references]
  CAS: 79199-51-2
  PubChem: 7847053
  ChEBI: 34319
  NIKKAJI: J125.944J
